Organism: Homo sapiens

Regulation collected from pathway and interaction resources:
- Signalling regulators without a cited paper, each activates [this gene product]: AKT1 [Wang]
- Signalling regulators without a cited paper, each acts on [this gene product]: CDK2 [HPRD, PhosphoSite, iPTMnet]
- Phosphorylation at Ser173 by CDK2 [HPRD, PhosphoSite]

Intercellular roles and location: intracellular

Target: ERAL1
Identifier: O75616
Protein name: GTPase Era, mitochondrial